Curated chemical-gene interactions, Comparative Toxicogenomics Database
Organism: Homo sapiens

The compound results in increased expression of mRNA:
- IL12A, IL1B, IL6, TNF (PMID 34673087)

The compound results in increased expression of protein:
- MYD88, TLR4, TRAF6 (PMID 34673087)

The compound results in increased expression of protein modified form:
- NFKBIA, RELA (PMID 34673087)

The compound results in increased phosphorylation of protein:
- NFKBIA (PMID 34673087)

Interactions in context:
- TLR4 protein promotes the reaction [the compound results in increased expression of IL12A mRNA] (PMID 34673087)
- TLR4 protein promotes the reaction [the compound results in increased expression of IL1B mRNA] (PMID 34673087)
- TLR4 protein promotes the reaction [the compound results in increased expression of IL6 mRNA] (PMID 34673087)
- TLR4 protein promotes the reaction [the compound results in increased expression of MYD88 mRNA] (PMID 34673087)
- TLR4 protein promotes the reaction [the compound results in increased expression of NFKBIA protein modified form] (PMID 34673087)
- TLR4 protein promotes the reaction [the compound results in increased expression of RELA protein modified form] (PMID 34673087)
- TLR4 protein promotes the reaction [the compound results in increased expression of TNF mRNA] (PMID 34673087)
- TLR4 protein promotes the reaction [the compound results in increased expression of TRAF6 mRNA] (PMID 34673087)

Effects on cell and tissue processes:
- the compound results in increased negative regulation of cell population proliferation, in MCF-7 Cells (PMID 34673087)
- the compound results in increased positive regulation of macrophage activation, in Macrophages, THP-1 Cells (PMID 34673087)
- the compound results in increased positive regulation of p38MAPK cascade, in Macrophages, THP-1 Cells (PMID 34673087)
- TLR4 protein promotes the reaction [the compound results in increased positive regulation of p38MAPK cascade], in Macrophages, THP-1 Cells (PMID 34673087)

Compound: anemoside A3 (MeSH C473640)
